Pathway figure: High ambient humidity aggravates ammonia-induced respiratory mucosal inflammation by eliciting Th1/Th2 imbalance and NFKB pathway activation in laying hens
Paper: High ambient humidity aggravates ammonia-induced respiratory mucosal inflammation by eliciting Th1/Th2 imbalance and NF-κB pathway activation in laying hens. Chen Wang, et al. Poult Sci. 2022 Sep;101(9):102028. PMC9326132, F8

Caption: Ammonia induces imbalance of Th1/Th2 cells and activation of NF-κB signaling pathway leading to respiratory tract inflammation.
